EC 2.4.1.10: levansucrase (BRENDA) (part 4 of 8)
Reaction: Sucrose + [6)-beta-D-fructofuranosyl-(2->]n alpha-D-glucopyranoside = D-glucose + [6)-beta-D-fructofuranosyl-(2->]n+1 alpha-D-glucopyranoside
Names used in Bacillus licheniformis: endolevanase [Visnapuu 2015]; LevB1 [Visnapuu 2015]

Protein in Gluconacetobacter diazotrophicus: i.e. Acetobacter diazotrophicus [Trujillo 2001]; i.e. Acetobacter diazotrophicus; constitutive LsdA, strain SRT4 [Hernandez 1999, Hernandez 1995]; lsdA (Q43998) (lsdA (Q43998): i.e. Acetobacter diazotrophicus; lsdA (Q43998): constitutive LsdA, strain SRT4) [Batista 1999]; lsdA (Q43998) (recombinant enzyme expressed in Escherichia coli) [Martinez-Fleites 2005]; studied in [van Hijum 2006]; lsdA (Q43998) (gene lsdA and lsdB) [Menendez 2009]; lsdA (Q43998) [Visnapuu 2015, Jakob 2019]
Reaction and mechanism in Gluconacetobacter diazotrophicus: sucrose + [6)-beta-D-fructofuranosyl-(2->]n alpha-D-glucopyranoside = D-glucose + [6)-beta-D-fructofuranosyl-(2->]n+1 alpha-D-glucopyranoside (Asp309 is involved in catalytic ping-pong mechanism, localization in conserved RDP-motif) [Batista 1999]; sucrose + [6)-beta-D-fructofuranosyl-(2->]n alpha-D-glucopyranoside = D-glucose + [6)-beta-D-fructofuranosyl-(2->]n+1 alpha-D-glucopyranoside (ping-pong mechanism) [Hernandez 1995]; sucrose + [6)-beta-D-fructofuranosyl-(2->]n alpha-D-glucopyranoside = D-glucose + [6)-beta-D-fructofuranosyl-(2->]n+1 alpha-D-glucopyranoside (formation of a transient fructosyl-enzyme intermediate, kinetics of the hydrolase, exchange and transfructosylation reaction) [Hernandez 1995]
Natural substrates and products in Gluconacetobacter diazotrophicus: sucrose + (2,6-beta-D-fructosyl)n -> glucose + (2,6-beta-D-fructosyl)n+1 (translocation of the enzyme is a rate-limiting step) [Hernandez 1999]; sucrose + (2,6-beta-D-fructosyl)n -> glucose + (2,6-beta-D-fructosyl)n+1 (synthesis of a high-molecular-mass fructan of the levan type) [Hernandez 1995]; sucrose + [beta-D-fructofuranosyl-(2->6)]n alpha-D-glucopyranoside -> D-glucose + [beta-D-fructofuranosyl-(2->6)]n+1 alpha-D-glucopyranoside [Jakob 2019]
Substrates and products in Gluconacetobacter diazotrophicus: sucrose + (2,6-beta-D-fructosyl)n -> glucose + (2,6-beta-D-fructosyl)n+1 [Trujillo 2001, Hernandez 1999]; sucrose + (2,6-beta-D-fructosyl)n -> glucose + (2,6-beta-D-fructosyl)n+1 (beta-D-fructofuranosidase activity) [Batista 1999]; sucrose + (2,6-beta-D-fructosyl)n -> glucose + (2,6-beta-D-fructosyl)n+1 (various acceptors) [Hernandez 1995]; sucrose + D-glucose -> glucose + sucrose (exchange reaction) [Hernandez 1995]; sucrose + sucrose -> ? [Hernandez 1995]; 2 sucrose -> 6-kestose + D-glucose [Visnapuu 2015]; levan synthesis, the first reaction of levan synthesis is formation of 6-kestose from two molecules of sucrose, one acting as a fructosyl donor and the other as an acceptor. 6-Kestose is further extended through numerous transfructosylation reactions [Visnapuu 2015]
Metals and ions in Gluconacetobacter diazotrophicus: Co2+ (slightly activating) [Hernandez 1995]
Activators (+) in Gluconacetobacter diazotrophicus: Sodium dodecyl sulfate (slight activation at 5% w/v) [Hernandez 1999]
Inhibitors (-) in Gluconacetobacter diazotrophicus: 2-mercaptoethanol (slight inhibition at 50 mM) [Hernandez 1999]; dithiothreitol (weak inhibition at 50 mM) [Hernandez 1999]; proteinase K (90% remaining activity after incubation at 37°C for 1 h) [Hernandez 1999]; Urea (weak inhibition at 5 M) [Hernandez 1999]; Fe2(SO4)3 [Hernandez 1995]; Hg2+ (strong) [Hernandez 1995]
KM in Gluconacetobacter diazotrophicus: 10.5 mM for sucrose (mutant D309N) [Batista 1999]; 11.4 mM for sucrose (wild-type enzyme) [Batista 1999]; 11.9 mM for sucrose (30°C, pH 5.0, wild-type enzyme) [Martinez-Fleites 2005]; 12.3 mM for sucrose (30°C, pH 5.0, mutant enzyme D135N) [Martinez-Fleites 2005]; 13.1 mM for sucrose (30°C, pH 5.0, mutant enzyme C395S) [Martinez-Fleites 2005]; 13.8 mM for sucrose (30°C, pH 5.0, mutant enzyme C339S) [Martinez-Fleites 2005]
kcat in Gluconacetobacter diazotrophicus: 1 s-1 for sucrose (wild-type enzyme) [Batista 1999]; 13.3 s-1 for sucrose (mutant D309N) [Batista 1999]; 0.0039 s-1 for sucrose (30°C, pH 5.0, wild-type enzyme) [Martinez-Fleites 2005]; 1.7 s-1 for sucrose (30°C, pH 5.0, mutant enzyme D135N) [Martinez-Fleites 2005]; 66.9 s-1 for sucrose (30°C, pH 5.0, mutant enzyme C339S) [Martinez-Fleites 2005]; 71.8 s-1 for sucrose (30°C, pH 5.0, mutant enzyme C395S) [Martinez-Fleites 2005]
Specific activity in Gluconacetobacter diazotrophicus: 2561 µmol/min/mg (purified periplasmic enzyme) [Hernandez 1999]; 2603 µmol/min/mg (purified extracellular enzyme) [Hernandez 1999]
Function in Gluconacetobacter diazotrophicus: the catalytic triad is formed by residues Asp135, Asp309 and Glu401 [Visnapuu 2015]; physiological function (in addition to fructooligosaccharides, levansucrases produce polymeric levan, degree of polymerization of which can be very high. Enzyme LsdA is specifically prone for fructooligosaccharide synthesis, producing inulin-type fructooligosaccharides and only a small amount of levan) [Visnapuu 2015]
Localisation in Gluconacetobacter diazotrophicus: extracellular (recombinant enzyme expressed in Pichia pastoris, 18%) [Trujillo 2001]; periplasm (recombinant enzyme expressed in Pichia pastoris, 81%) [Trujillo 2001]; extracellular (signal peptide dependent secretion mechanism) [Hernandez 1999]; periplasm (precursor form, before secretion into the medium, maturation includes cleavage of 30 amino acid residue signal peptide and formation of a pyroglutamic acid residue, not attached to membranes) [Hernandez 1999]; extracellular [Batista 1999, Hernandez 1995, Martinez-Fleites 2005, Visnapuu 2015]; extracellular (secretion of LsdA) [Menendez 2009]
Variants in Gluconacetobacter diazotrophicus: D309N (site-directed mutagenesis of RDP-motif, no affection of enzyme secretion but hydrolysis activity, 13fold increase of kcat, 71fold decrease of kcat/Km, unaltered Km for sucrose) [Batista 1999]; C339S (kcat/Km for hydrolysis of sucrose is 68.75fold lower than wild-type value) [Martinez-Fleites 2005]; C395S (kcat/Km for hydrolysis of sucrose is 60fold lower than wild-type value) [Martinez-Fleites 2005]; D135N (kcat/Km for hydrolysis of sucrose is 1257fold lower than wild-type value) [Martinez-Fleites 2005]; construction of mutants AD6, AD8, and AD9, that are unable to secrete LsdA due to nptII insertions in the type II secretion, gsp, operon. None of the mutants released extracellular LsdB, the exolavanase organized in one operon with the levansucrase LsdA [Menendez 2009]
Subunits in Gluconacetobacter diazotrophicus: x * 60000, SDS-PAGE [Hernandez 1999]; x * 58000, SDS-PAGE [Hernandez 1995]
Molecular weight in Gluconacetobacter diazotrophicus: 60000 Da (x * 60000, SDS-PAGE) [Hernandez 1999]; alignment of RDP-motif sequence [Batista 1999]; 58000 Da (x * 58000, SDS-PAGE) [Hernandez 1995]; 200000 Da (above, gel filtration) [Hernandez 1995]
pH optimum in Gluconacetobacter diazotrophicus: 5.2 (assay at) [Hernandez 1999]; 5 (wild-type and mutant D309N) [Batista 1999]; pI: 5.5 [Hernandez 1995]; 5 [Hernandez 1995]
Temperature optimum in Gluconacetobacter diazotrophicus: 40 °C (assay at) [Hernandez 1999]; 30 °C (assay at) [Hernandez 1995]
Crystal structure in Gluconacetobacter diazotrophicus: the three-dimensional structure of LsdA determined by X-ray crystallography at a resolution of 2.5 A [Martinez-Fleites 2005]; catalytic center of levansucrase LsdA, PDB ID 1W18, with raffinose molecule, from PDB ID 3BYN, in the substrate-binding pocket [Visnapuu 2015]
Cloning in Gluconacetobacter diazotrophicus: expression of truncated precursor protein in Pichia pastoris under control of Pichia pastoris-AOX1 promotor, methanol induction, increased thermal stability [Trujillo 2001]; expression in Acetobacter azotrophicus wild-type strain SRT4, 6fold increase in periplasm, 1.7fold increase of extracellular enzyme [Hernandez 1999]; cloning and expression of LsdA in a levansucrase deficient Acetobacter diazotrophicus mutant strain [Batista 1999]; expression in Escherichia coli [Martinez-Fleites 2005]; gene lsdA, organized in an operon with exolevanase LsdB, transcriptional linkage of the chromosomal lsdAB gene cluster [Menendez 2009]
Purification in Gluconacetobacter diazotrophicus: extracellular and periplasmic forms [Hernandez 1999]; recombinant and native wild-type and recombinant mutant from supernatant [Batista 1999]
Names used in Gluconacetobacter diazotrophicus: LsdA [Martinez-Fleites 2005, Menendez 2009, Visnapuu 2015]; SacB [Visnapuu 2015]; T2-LS [Jakob 2019]

Protein in Rahnella aquatilis: strain JCM-1683 [Ohtsuka 1992]; strain ATCC15552, lscR gene [Kim 2003]; recombinant enzyme [Gon Kim 2000]; lsrA (O54435) (strain ATCC33071, gene lsrA) [Song 1998]; KCTC2858 [Park 2005]; lsrA (O54435) [Ko 2019]
Reaction and mechanism in Rahnella aquatilis: sucrose + [6)-beta-D-fructofuranosyl-(2->]n alpha-D-glucopyranoside = D-glucose + [6)-beta-D-fructofuranosyl-(2->]n+1 alpha-D-glucopyranoside (N-terminal catalytic domain, C-terminal glucan-binding domain with glycine-rich repeats) [Song 1998]
Natural substrates and products in Rahnella aquatilis: sucrose + [beta-D-fructofuranosyl-(2->6)]n alpha-D-glucopyranoside -> D-glucose + [beta-D-fructofuranosyl-(2->6)]n+1 alpha-D-glucopyranoside [Ko 2019]
Substrates and products in Rahnella aquatilis: sucrose + (2,6-beta-D-fructosyl)n -> glucose + (2,6-beta-D-fructosyl)n+1 (various D-fructosyl acceptors, overview) [Ohtsuka 1992]; sucrose + cellobiose -> ? [Ohtsuka 1992]; sucrose + D-arabinose -> ? [Ohtsuka 1992]; sucrose + D-maltose -> ? [Ohtsuka 1992]; sucrose + D-sorbitol -> ? [Ohtsuka 1992]; sucrose + D-xylose -> ? [Ohtsuka 1992]; sucrose + L-arabinose -> ? [Ohtsuka 1992]; sucrose + lactose -> ? [Ohtsuka 1992]; sucrose + maltotriose -> ? [Ohtsuka 1992]; sucrose + melibiose -> ? [Ohtsuka 1992]; sucrose + (2,6-beta-D-fructosyl)n -> glucose + (2,6-beta-D-fructosyl)n+1 [Kim 2003, Gon Kim 2000]; sucrose + methanol -> glucose + methyl-beta-D-fructoside [Gon Kim 2000]; sucrose + (2,6-beta-D-fructosyl)n -> glucose + (2,6-beta-D-fructosyl)n+1 (transfucosylation from sucrose to various acceptors, except sugar alcohols) [Song 1998]; sucrose + (2,6-beta-D-fructosyl)n -> glucose + (2,6-beta-D-fructosyl)n+1 (the degree of polymerization of levan produced at high temperature is lower than that produced at low temperature) [Song 1998]; sucrose + lactose -> lactosucrose [Park 2005]; sucrose + sucrose -> D-glucose + levan (the recombinant enzyme shows 80% conversion yield) [Ko 2019]
Inhibitors (-) in Rahnella aquatilis: Iodine (slight inhibition) [Ohtsuka 1992]; hydroxylamine hydrochloride; not affected by 2-mercaptoethanol; not: EDTA [Ohtsuka 1992]; Ni2+ (slight inhibition) [Ohtsuka 1992]
KM in Rahnella aquatilis: 50 mM for sucrose [Ohtsuka 1992]
Specific activity in Rahnella aquatilis: 731 µmol/min/mg (purified enzyme) [Ohtsuka 1992]; 101.2 µmol/min/mg (crude enzyme, at pH 6.0 and 37°C) [Ko 2019]; 195.3 µmol/min/mg (after 1.93fold purification, at pH 6.0 and 37°C) [Ko 2019]
Localisation in Rahnella aquatilis: intracellular (recombinant enzyme expressed in Escherichia coli) [Kim 2003]
Subunits in Rahnella aquatilis: dimer (2 * 64000, SDS-PAGE) [Ohtsuka 1992]; x * 49000, recombinant enzyme, SDS-PAGE [Kim 2003]; x * 47000, SDS-PAGE [Ko 2019]
Molecular weight in Rahnella aquatilis: 64000 Da (2 * 64000, SDS-PAGE) [Ohtsuka 1992]; 120000 Da (gel filtration) [Ohtsuka 1992]; 49000 Da (x * 49000, recombinant enzyme, SDS-PAGE) [Kim 2003]; amino acid sequence alignment [Song 1998]
pH optimum in Rahnella aquatilis: 6 [Ohtsuka 1992, Ko 2019]; 6 (recombinant enzyme) [Kim 2003]; 4-6 (recombinant enzyme) [Song 1998]
pH range in Rahnella aquatilis: 3-10 (almost no activity under pH 3.0 and above pH 10.0) [Ohtsuka 1992]; 5-7 (about 85% activity at pH 5.0, 100% activity at pH 6.0, about 70% activity at pH 7.0) [Ko 2019]
Temperature optimum in Rahnella aquatilis: 30 °C (assay at) [Ohtsuka 1992]; 55-60 °C (sucrose + D-xylose) [Ohtsuka 1992]; 60 °C [Ohtsuka 1992]; 30 °C (recombinant enzyme) [Kim 2003]; methyl-beta-D-fructoside formation from sucrose and methanol requires lower temperatures due to the high methanol concentration [Gon Kim 2000]; the degree of polymerization of levan produced at high temperature is lower than that produced at low temperature [Song 1998]; 20 °C (levan production) [Song 1998]; 40 °C (levan formation) [Song 1998]; 50 °C (maximal reaction velocity) [Song 1998]; 37 °C [Ko 2019]
Temperature range in Rahnella aquatilis: 20-50 °C (about 88% activity 20°C, about 100% activity at 30-40°C, about 30% activity 50°C) [Ko 2019]
pH stability in Rahnella aquatilis: 5.5-9 (30°C, 2 h, stable) [Ohtsuka 1992]
Thermal stability in Rahnella aquatilis: 40 °C (20 min, stable below) [Ohtsuka 1992]; 60 °C (20 min, 50% loss of activity) [Ohtsuka 1992]; 70 °C (20 min, complete loss of activity) [Ohtsuka 1992]
Cloning in Rahnella aquatilis: overexpression of His-tagged enzyme in Escherichia coli, gene lscR [Kim 2003]; expression of His-tagged enzyme in Escherichia coli DH5alpha [Song 1998]; expressed in Saccharomyces cerevisiae strain Y2805gs [Ko 2019]
Purification in Rahnella aquatilis: recombinant overexpression in E. coli, His-tagged protein [Kim 2003]; recombinant from E. coli as His-tagged protein [Song 1998]; Ni-NTA affinity column chromatography [Ko 2019]
Application in Rahnella aquatilis: synthesis (enzyme is an important biocatalyst for production of fructose homopolymers, potential usage in bioindustrial fields) [Song 1998]; synthesis (production of the artificial sweetener, lactosucrose) [Park 2005]
Names used in Rahnella aquatilis: LscrA [Ko 2019]

Protein in Bacillus amyloliquefaciens: strain ATCC 23350 [Mäntsälä 1982]; IFO15535 [Park 2005]; type 1, gene sacB [Rairakhwada 2010]; sacB (P21130) [Tian 2014]; sacB (P21130) (gene sacB) [Li 2015c]; M9TNM8 [Phengnoi 2020]
Natural substrates and products in Bacillus amyloliquefaciens: sucrose + (2,6-beta-D-fructosyl)n -> glucose + (2,6-beta-D-fructosyl)n+1 (activity is affected by sacU mutation) [Mäntsälä 1982]; 2 sucrose -> D-glucose + beta-D-fructofuranosyl-(2,6)-beta-D-fructofuranosyl-(2,1)-alpha-D-glucopyranoside [Rairakhwada 2010]; sucrose + beta-D-fructofuranosyl-[(2,6)beta-D-fructofuranosyl-]n alpha-D-glucopyranoside -> D-glucose + beta-D-fructofuranosyl-[(2,6)beta-D-fructofuranosyl-]n+1 alpha-D-glucopyranoside [Rairakhwada 2010]; sucrose + [beta-D-fructofuranosyl-(2->6)]n alpha-D-glucopyranoside -> D-glucose + [beta-D-fructofuranosyl-(2->6)]n+1 alpha-D-glucopyranoside [Phengnoi 2020]
Substrates and products in Bacillus amyloliquefaciens: sucrose + (2,6-beta-D-fructosyl)n -> glucose + (2,6-beta-D-fructosyl)n+1 [Mäntsälä 1982]; sucrose + lactose -> lactosucrose [Park 2005]; design and evaluation of a bi-enzymatic system: combined use of levansucrase from Bacillus amyloliquefaciens and endoinulinase from Aspergillus niger in a one-step reaction for the synthesis of fructooligosaccharides (FOS) and oligolevans using sucrose as the sole substrate, overview. At the initial stage of time course, short chain fructooligosaccharides, 1-kestose, nystose, and 1F-fructosylnystose are the major products, whilst 6-kestose, medium chain fructooligosaccharides (mcFOSs, levanohexaose, levanopentaose) and oligolevans become the dominant ones at the late stage. NMR analysis of levan, levanopentaose and levanohexaose, overview [Tian 2014]; levansucrase catalyzes simultaneously both the transfructosylation and the hydrolysis, which is regarded as the transfer of the fructosyl group to water, time courses for transfructosylation and hydrolysis reactions, overview. Measurement of sucrose hydrolysis releasing D-glucose and D-fructose. Disaccharides lactose, cellobiose and melibiose are used as acceptors, with high acceptor specificity towards lactose. Maple syrup is used as assay medium and sucrose source, profile of the end-products synthesized by the enzyme, overview [Li 2015c]; sucrose + cellobiose -> D-glucose + beta-D-glucopyranosyl-(1->4)-beta-D-glucopyranosyl-(1->2)-beta-D-fructofuranoside (product: the major transfructosylation product is identified to be cellobiose-fructose (beta-D-glucopyranosyl-(1->4)-beta-D-glucopyranosyl-(1->2)-beta-D-fructofuranoside)) [Li 2015c]; sucrose + lactose -> D-glucose + beta-D-galactopyranosyl-(1->4)-beta-D-glucopyranosyl-(1->2)-beta-D-fructofuranoside (product: the major transfructosylation product is identified to be lactosefructose or lactosucrose (beta-D-galactopyranosyl-(1->4)-beta-D-glucopyranosyl-(1->2)-beta-D-fructofuranoside)) [Li 2015c]; sucrose + melibiose -> D-glucose + raffinose [Li 2015c]; sucrose + sucrose -> D-glucose + levan type-fructan [Phengnoi 2020]
Inhibitors (-) in Bacillus amyloliquefaciens: dithiothreitol (complete inhibition at 1 mM) [Mäntsälä 1982]
KM in Bacillus amyloliquefaciens: 19 mM for sucrose [Mäntsälä 1982]; kinetics, overview [Rairakhwada 2010]; 47.81 mM for D-glucose (pH 6.0, 30°C, recombinant enzyme) [Rairakhwada 2010]
Specific activity in Bacillus amyloliquefaciens: 415 µmol/min/mg (purified enzyme) [Mäntsälä 1982]; 10.8 µmol/min/mg (native enzyme from strain type 1, culture supernatant) [Rairakhwada 2010]; 37.32 µmol/min/mg (purified recombinant His-tagged enzyme from Escherichia coli, release of glucose) [Rairakhwada 2010]; 669.6 µmol/min/mg (recombinant His6-tagged enzyme from Bacillus megaterium, culture supernatant) [Rairakhwada 2010]; 81.9 µmol/min/mg (crude enzyme, at pH 6.0 and 37°C) [Phengnoi 2020]; 152.4 µmol/min/mg (after 1.9fold purification, at pH 6.0 and 37°C) [Phengnoi 2020]
Localisation in Bacillus amyloliquefaciens: extracellular [Mäntsälä 1982, Tian 2014]; membrane (associated) [Mäntsälä 1982]; cytosol [Rairakhwada 2010]; extracellular (secretion of the enzyme) [Rairakhwada 2010]
Variants in Bacillus amyloliquefaciens: design and evaluation of a bi-enzymatic system: combined use of levansucrase from Bacillus amyloliquefaciens and endoinulinase from Aspergillus niger in a one-step reaction for the synthesis of fructooligosaccharides (FOSs) and oligolevans using sucrose as the sole substrate, overview [Tian 2014]; Y237S (the mutant efficiently produces a higher amount of short-chain levan-typed fructooligosaccharide than wild type with increased prebiotic activity) [Phengnoi 2020]
Subunits in Bacillus amyloliquefaciens: monomer (1 * 52000, extracellular and membrane-associated form, SDS-PAGE) [Mäntsälä 1982]; x * 49000, recombinant enzyme expressed in Escherichia coli, SDS-PAGE [Rairakhwada 2010]; x * 53000, SDS-PAGE [Phengnoi 2020]; x * 5297, calculated from amino acid sequence [Phengnoi 2020]
Molecular weight in Bacillus amyloliquefaciens: amino acid composition [Mäntsälä 1982]; 50000-52000 Da (extracellular and membrane-associated enzyme forms, SDS-PAGE, gel filtration) [Mäntsälä 1982]; 52000 Da (1 * 52000, extracellular and membrane-associated form, SDS-PAGE) [Mäntsälä 1982]; 49000 Da (x * 49000, recombinant enzyme expressed in Escherichia coli, SDS-PAGE) [Rairakhwada 2010]
pH optimum in Bacillus amyloliquefaciens: 6-6.2 [Mäntsälä 1982]; 6 (D-glucose production, recombinant enzyme) [Rairakhwada 2010]; 8 (levan formation, recombinant enzyme) [Rairakhwada 2010]; 6 (assay at) [Tian 2014, Li 2015c]; 6 [Phengnoi 2020]
pH range in Bacillus amyloliquefaciens: 4-9 (pH activity profile, overview) [Rairakhwada 2010]; 5-7 (more than 60% activity between pH 5.0 and 7.0) [Phengnoi 2020]
Temperature optimum in Bacillus amyloliquefaciens: 25 °C (assay at) [Mäntsälä 1982]; 4 °C (levan formation) [Rairakhwada 2010]; 30 °C (D-glucose production) [Rairakhwada 2010]; 30 °C (assay at) [Tian 2014]; 8-30 °C (assays at 8°C and 30°C) [Li 2015c]; 37 °C [Phengnoi 2020]
Temperature range in Bacillus amyloliquefaciens: 4-60 °C [Rairakhwada 2010]; 20-50 °C (more than 50% activity between 20 and 50°C) [Phengnoi 2020]
Thermal stability in Bacillus amyloliquefaciens: 50 °C (t1/2: 9 min) [Mäntsälä 1982]
Cloning in Bacillus amyloliquefaciens: gene sacB, cloning in Escherichia coli strain DH5alpha, expression in Escherichia coli strain BL21(DE3), and high xylose-inducible expression of the His6-tagged enzyme in Bacillus megaterium, where the recombinant enzyme is secreted to the medium, method optimization by response-surface methodology, overview. The enhanced secretion of His6-tagged protein is an advantage for purification via the C-terminal His6 tag, which leads to the purification of intact levansucrase, and a 21fold higher compared to the untagged enzyme [Rairakhwada 2010]; expressed in Escherichia coli BL21 Star(DE3) cells [Phengnoi 2020]
Purification in Bacillus amyloliquefaciens: recombinant His-tagged enzyme 4fold by nickel affinity chromatography [Rairakhwada 2010]; CM Toyopearl column chromatography [Phengnoi 2020]
Application in Bacillus amyloliquefaciens: synthesis (production of the artificial sweetener, lactosucrose) [Park 2005]; synthesis (the enzyme is interesting for levan production due to its ability to directly use the free energy of cleavage of non-activated sucrose to transfer the fructosyl group to a variety of acceptors including monosaccharides (exchange), oligosaccharides (fructooligosaccharides synthesis) or a growing fructan chain (polymer synthesis). Levansucrase from Bacillus amyloliquefaciens is a promising biocatalyst for the synthesis of beta-(2-6)-linked-fructose-based carbohydrates (fructooligosaccharides, oligolevans, levans) targeting specific structures and functional properties) [Li 2015c]
Names used in Bacillus amyloliquefaciens: SacB [Rairakhwada 2010, Tian 2014]; type 1 levansucrase [Rairakhwada 2010]

Protein in Brenneria sp. EniD312: studied in [Xu 2018b]; G7LSK3 [Xu 2019]
Natural substrates and products in Brenneria sp. EniD312: sucrose + [beta-D-fructofuranosyl-(2->6)]n alpha-D-glucopyranoside -> D-glucose + [beta-D-fructofuranosyl-(2->6)]n+1 alpha-D-glucopyranoside [Xu 2018b]
Substrates and products in Brenneria sp. EniD312: sucrose + sucrose -> D-glucose + levan [Xu 2018b, Xu 2019]; sucrose + H2O -> D-glucose + D-fructose [Xu 2019]
KM in Brenneria sp. EniD312: 118 mM for sucrose (mutant enzyme E404K, at pH 6.5 and 45°C) [Xu 2019]; 249 mM for sucrose (mutant enzyme E404P, at pH 6.5 and 45°C) [Xu 2019]; 273 mM for sucrose (mutant enzyme E404M, at pH 6.5 and 45°C) [Xu 2019]; 283 mM for sucrose (mutant enzyme E404Q, at pH 6.5 and 45°C) [Xu 2019]; 284 mM for sucrose (mutant enzyme E404F, at pH 6.5 and 45°C) [Xu 2019]; 286 mM for sucrose (mutant enzyme E404H, at pH 6.5 and 45°C) [Xu 2019]; 287 mM for sucrose (mutant enzyme E404Y, at pH 6.5 and 45°C) [Xu 2019]; 293 mM for sucrose (mutant enzyme E404G, at pH 6.5 and 45°C) [Xu 2019]; 294 mM for sucrose (mutant enzyme E404W, at pH 6.5 and 45°C) [Xu 2019]; 296 mM for sucrose (mutant enzyme E404L, at pH 6.5 and 45°C) [Xu 2019]; 296 mM for sucrose (mutant enzyme E404N, at pH 6.5 and 45°C) [Xu 2019]; 296 mM for sucrose (mutant enzyme E404S, at pH 6.5 and 45°C) [Xu 2019]; 305 mM for sucrose (wild type enzyme, at pH 6.5 and 45°C) [Xu 2019]; 309 mM for sucrose (mutant enzyme E404V, at pH 6.5 and 45°C) [Xu 2019]; 318 mM for sucrose (mutant enzyme E404I, at pH 6.5 and 45°C) [Xu 2019]; 338 mM for sucrose (mutant enzyme E404T, at pH 6.5 and 45°C) [Xu 2019]; 346 mM for sucrose (mutant enzyme E404D, at pH 6.5 and 45°C) [Xu 2019]; 355 mM for sucrose (mutant enzyme E404A, at pH 6.5 and 45°C) [Xu 2019]; 370 mM for sucrose (mutant enzyme E404C, at pH 6.5 and 45°C) [Xu 2019]; 377 mM for sucrose (mutant enzyme E404R, at pH 6.5 and 45°C) [Xu 2019]
Variants in Brenneria sp. EniD312: A154S (the mutant shows reduced activity compared to the wild type enzyme) [Xu 2018b]; D225A (inactive) [Xu 2018b]; D268A (inactive) [Xu 2018b]; E309A (inactive) [Xu 2018b]; H327A (the mutant shows reduced activity compared to the wild type enzyme) [Xu 2018b]; H327R (the mutant shows reduced activity compared to the wild type enzyme) [Xu 2018b]; E404A (the mutant exhibits a decreased thermostability compared to the wild type enzyme) [Xu 2019]; E404C (the mutant exhibits a decreased thermostability compared to the wild type enzyme) [Xu 2019]; E404D (the mutant exhibits a decreased thermostability compared to the wild type enzyme) [Xu 2019]; E404F (the mutant exhibits an enhanced thermostability and the melting temperature of the mutant is enhanced by 1.5°C compared to the wild type enzyme) [Xu 2019]; E404G (the mutant exhibits a decreased thermostability compared to the wild type enzyme) [Xu 2019]; E404H (the mutant exhibits a decreased thermostability compared to the wild type enzyme) [Xu 2019]; E404I (the mutant exhibits an enhanced thermostability and and the melting temperature of the mutant is enhanced by 1.5°C compared to the wild type enzyme) [Xu 2019]; E404K (the mutant exhibits a decreased thermostability compared to the wild type enzyme) [Xu 2019]; E404L (the melting temperature of the mutant is enhanced by 2.8°C and the half-life is increased by 12.5 and 1.3fold at 35 and 45°C, respectively, as compared to the wild type enzyme) [Xu 2019]; E404M (the mutant exhibits a decreased thermostability compared to the wild type enzyme) [Xu 2019]; E404N (the mutant exhibits a decreased thermostability compared to the wild type enzyme) [Xu 2019]; E404P (the mutant exhibits a decreased thermostability compared to the wild type enzyme) [Xu 2019]; E404Q (the mutant exhibits a decreased thermostability compared to the wild type enzyme) [Xu 2019]; E404R (the mutant exhibits a decreased thermostability compared to the wild type enzyme) [Xu 2019]; E404S (the mutant exhibits a decreased thermostability compared to the wild type enzyme) [Xu 2019]; E404T (the mutant exhibits a decreased thermostability compared to the wild type enzyme) [Xu 2019]; E404V (the mutant exhibits an enhanced thermostability and the melting temperature of the mutant is enhanced by 1.4°C compared to the wild type enzyme) [Xu 2019]; E404W (the mutant exhibits an enhanced thermostability and and the melting temperature of the mutant is enhanced by 1.6°C compared to the wild type enzyme) [Xu 2019]
Variants in Brenneria sp. EniD312: E404Y (the mutant exhibits a decreased thermostability compared to the wild type enzyme) [Xu 2019]
Subunits in Brenneria sp. EniD312: x * 49000, SDS-PAGE [Xu 2018b]; x * 48530, calculated from amino acid sequence [Xu 2018b]
pH optimum in Brenneria sp. EniD312: 6.5 [Xu 2018b, Xu 2019]
pH range in Brenneria sp. EniD312: 6-8.5 (the enzyme remains relative activity in the pH range of from 6.5 to 8.0. The enzyme retains more than 80% of initial activity when pH varying from 6.0 to 7.5 at 45°C, but loses almost 60% transfructosylation activity when the pH shifts to lower than 5.5 or higher than 8.0) [Xu 2018b]; 5.5-8.5 (more than 50% activity between pH 5.5 and 8.5) [Xu 2019]
Temperature optimum in Brenneria sp. EniD312: 45 °C (transfructosylation activtiy) [Xu 2018b]; 50 °C (hydrolytic activtiy) [Xu 2018b]; 45 °C [Xu 2019]
Temperature range in Brenneria sp. EniD312: 30-55 °C (more than 70% activity between 30 and 55°C) [Xu 2019]
pI in Brenneria sp. EniD312: 4.6 (calculated from amino acid sequence) [Xu 2018b]
Thermal stability in Brenneria sp. EniD312: 35-55 °C (the enzyme displays a reasonable thermostability at 35°C and remains near 60% of initial activity when incubated at 35°C for 3 h. However, the enzyme behaves weak thermostability at a higher temperature, which exhibits the half-life of 2 h at 45°C and 1.2 h at 55°C) [Xu 2018b]; 35-55 °C (the half-life of the wild type enzyme at 35, 45 and 55°C is 4.6 h, 2.1 h and 46 min, respectively. After incubation of 0.5, 1, 2, 4 and 6 h at 35°C, the wild type enzyme retains about 86, 65, 62, 58 and 38% activity, respectively. After incubation of 0.5, 1, 2, 4 and 6 h at 45°C, the wild type enzyme retains about 78, 55, 48, 28 and 12% activity, respectively. The melting temperature is 50°C) [Xu 2019]
Cloning in Brenneria sp. EniD312: expressed in Escherichia coli BL21(DE3) cells [Xu 2018b, Xu 2019]
Purification in Brenneria sp. EniD312: Ni2+-chelating affinity chromatography and Superdex S200 gel filtration [Xu 2018b]; Ni2+-chelating affinity column chromatography [Xu 2019]

References:
[Ohtsuka 1992] Ohtsuka, K.; Hino, S.; Fukushima, T.; Ozawa, O.; Kanematsu, T.; Uchida, T. Characterization of levansucrase from Rahnella aquatilis JCM-1683 (1992), Biosci. Biotechnol. Biochem., 56, 1373-1377.
[Mäntsälä 1982] Mäntsälä, P.; Puntala, M. Comparison of levansucrase from Bacillus subtilis and from Bacillus amyloliquefaciens (1982), FEMS Microbiol. Lett., 13, 395-399.
[Kim 2003] Kim, H.; Park, H.E.; Kim, M.J.; Lee, H.G.; Yang, J.Y.; Cha, J. Enzymatic characterization of a recombinant levansucrase from Rahnella aquatilis ATCC 15552 (2003), J. Microbiol. Biotechnol., 13, 230-235.
[Trujillo 2001] Trujillo, L.E.; Arrieta, J.G.; Dafhnis, F.; Garcia, J.; Valdes, J.; Tambara, Y.; Perez, M.; Hernandez, L. Fructo-oligosaccharides production by the Gluconacetobacter diazotrophicus levansucrase expressed in the methylotrophic yeast Pichia pastoris (2001), Enzyme Microb. Technol., 28, 139-144.
[Gon Kim 2000] Gon Kim, M.; Ho Kim, C.; Sik Lee, J.; Bang Song, K.; Ki Rhee, S. Synthesis of methyl beta-D-fructoside catalyzed by levansucrase from Rahnella aquatilis (2000), Enzyme Microb. Technol., 27, 646-651.
[Song 1998] Song, K.B.; Seo, J.W.; Kim, M.G.; Rhee, S.K. Levansucrase of Rahnella aquatilis ATCC33071: gene cloning, expression, and levan formation (1998), Ann. N. Y. Acad. Sci., 864, 506-511.
[Hernandez 1999] Hernandez, L.; Arrieta, J.; Betancourt, L.; Falcon, V.; Madrazo, J.; Coego, A.; Menendez, C. Levansucrase from Acetobacter diazotrophicus SRT4 is secreted via periplasm by a signal-peptide-dependent pathway (1999), Curr. Microbiol., 39, 146-152.
[Batista 1999] Batista, F.R.; Hernandez, L.; Fernandez, J.R.; Arrieta, J.; Menendez, C.; Gomez, R.; Tambara, Y.; Pons, T. Substitution of Asp-309 by Asn in the Arg-Asp-Pro (RDP) motif of Acetobacter diazotrophicus levansucrase affects sucrose hydrolysis, but not enzyme specificity (1999), Biochem. J., 337, 503-506.
[Hernandez 1995] Hernandez, L.; Arrieta, J.; Menendez, C.; Vazquez, R.; Coego, A.; Suarez, V.; Selman, G.; Petit-Glatron, M.F.; Chambert, R. Isolation and enzymic properties of levansucrase secreted by Acetobacter diazotrophicus SRT4, a bacterium associated with sugar cane (1995), Biochem. J., 309, 113-118.
[Martinez-Fleites 2005] Martinez-Fleites, C.; Ortiz-Lombardia, M.; Pons, T.; Tarbouriech, N.; Taylor, E.J.; Arrieta, J.G.; Hernandez, L.; Davies, G.J. Crystal structure of levansucrase from the Gram-negative bacterium Gluconacetobacter diazotrophicus (2005), Biochem. J., 390, 19-27.
[Park 2005] Park, N.H.; Choi, H.J.; Oh, D.K. Lactosucrose production by various microorganisms harboring levansucrase activity (2005), Biotechnol. Lett., 27, 495-497.
[van Hijum 2006] van Hijum, S.A.; Kralj, S.; Ozimek, L.K.; Dijkhuizen, L.; van Geel-Schutten, I.G. Structure-function relationships of glucansucrase and fructansucrase enzymes from lactic acid bacteria (2006), Microbiol. Mol. Biol. Rev., 70, 157-176.
[Menendez 2009] Menendez, C.; Banguela, A.; Caballero-Mellado, J.; Hernandez, L. Transcriptional regulation and signal-peptide-dependent secretion of exolevanase (LsdB) in the endophyte Gluconacetobacter diazotrophicus (2009), Appl. Environ. Microbiol., 75, 1782-1785.
[Rairakhwada 2010] Rairakhwada, D.; Seo, J.W.; Seo, M.Y.; Kwon, O.; Rhee, S.K.; Kim, C.H. Gene cloning, characterization, and heterologous expression of levansucrase from Bacillus amyloliquefaciens (2010), J. Ind. Microbiol. Biotechnol., 37, 195-204.
[Tian 2014] Tian, F.; Khodadadi, M.; Karboune, S. Optimization of levansucrase/endo-inulinase bi-enzymatic system for the production of fructooligosaccharides and oligolevans from sucrose (2014), J. Mol. Catal. B, 109, 85-93.
[Li 2015c] Li, M.; Seo, S.; Karboune, S. Bacillus amyloliquefaciens levansucrase-catalyzed the synthesis of fructooligosaccharides, oligolevan and levan in maple syrup-based reaction systems (2015), Carbohydr. Polym., 133, 203-212.
[Visnapuu 2015] Visnapuu, T.; Mardo, K.; Alamaee, T. Levansucrases of a Pseudomonas syringae pathovar as catalysts for the synthesis of potentially prebiotic oligo- and polysaccharides (2015), New Biotechnol., 32, 597-605.
[Phengnoi 2020] Phengnoi, P.; Charoenwongpaiboon, T.; Wangpaiboon, K.; Klaewkla, M.; Nakapong, S.; Visessanguan, W.; Ito, K.; Pichyangkura, R.; Kuttiyawong, K. Levansucrase from Bacillus amyloliquefaciens KK9 and its Y237S variant producing the high bioactive levan-type fructooligosaccharides (2020), Biomolecules, 10, 692 .
[Jakob 2019] Jakob, F.; Quintero, Y.; Musacchio, A.; Estrada-de Los Santos, P.; Hernandez, L.; Vogel, R.F. Acetic acid bacteria encode two levansucrase types of different ecological relationship (2019), Environ. Microbiol., 21, 4151-4165 .
[Xu 2018b] Xu, W.; Ni, D.; Yu, S.; Zhang, T.; Mu, W. Insights into hydrolysis versus transfructosylation Mutagenesis studies of a novel levansucrase from Brenneria sp. EniD312 (2018), Int. J. Biol. Macromol., 116, 335-345 .
[Xu 2019] Xu, W.; Peng, J.; Zhang, W.; Zhang, T.; Guang, C.; Mu, W. Enhancement of the Brenneria sp. levansucrase thermostability by site-directed mutagenesis at Glu404 located at the -TEAP- residue motif (2019), J. Biotechnol., 290, 1-9 .
[Ko 2019] Ko, H.; Bae, J.H.; Sung, B.H.; Kim, M.J.; Kim, C.H.; Oh, B.R.; Sohn, J.H. Efficient production of levan using a recombinant yeast Saccharomyces cerevisiae hypersecreting a bacterial levansucrase (2019), J. Ind. Microbiol. Biotechnol., 46, 1611-1620 .